A biochemical reaction

## Equation
Propanoyl-CoA + 6 (S)-Methylmalonyl-CoA + 6 NADPH + 6 H+ <=> 6-Deoxyerythronolide B + 7 CoA + 6 CO2 + H2O + 6 NADP+

## Compounds
  H2O (C00001, H2O)
  NADPH (C00005, C21H30N7O17P3)
  NADP+ (C00006, C21H29N7O17P3)
  CoA (C00010, C21H36N7O16P3S)
  CO2 (C00011, CO2)
  H+ (C00080, H)
  Propanoyl-CoA (C00100, C24H40N7O17P3S)
  (S)-Methylmalonyl-CoA (C00683, C25H40N7O19P3S)
  6-Deoxyerythronolide B (C03240, C21H38O6)

## Substrate-product pairs
  NADPH / NADP+ (RC00001)
  CoA / Propanoyl-CoA (RC00004)
  CoA / (S)-Methylmalonyl-CoA (RC00004)
  Propanoyl-CoA / 6-Deoxyerythronolide B (RC02825)
  (S)-Methylmalonyl-CoA / 6-Deoxyerythronolide B (RC02826)
  (S)-Methylmalonyl-CoA / 6-Deoxyerythronolide B (RC02828)
  (S)-Methylmalonyl-CoA / 6-Deoxyerythronolide B (RC02829)
  (S)-Methylmalonyl-CoA / 6-Deoxyerythronolide B (RC02830)
  (S)-Methylmalonyl-CoA / 6-Deoxyerythronolide B (RC02831)

## Pathways
  Biosynthesis of 12-, 14- and 16-membered macrolides (map00522)
  Metabolic pathways (map01100)
  Biosynthesis of secondary metabolites (map01110)

## Modules
  Erythromycin biosynthesis, propanoyl-CoA + methylmalonyl-CoA => deoxyerythronolide B => erythromycin A/B (M00774)

Name of this reaction: propanoyl-CoA:(2S)-methylmalonyl-CoA malonyltransferase (cyclizing)
KEGG reaction R00918
Also called: propanoyl-CoA:(2S)-methylmalonyl-CoA 2-C-acyltransferase (decarboxylating, oxoacyl-reducing and cyclizing)

## Enzymes
  6-deoxyerythronolide-B synthase (EC 2.3.1.94)

## Orthologs
  6-deoxyerythronolide-B synthase EryAI (eryAI, K10817)
  6-deoxyerythronolide B synthase EryAII (eryAII, K24563)
  6-deoxyerythronolide B synthase EryAIII (eryAIII, K24564)

## Comment
  EryA MegA
  multi-step reaction

## Cross-references
  RHEA: 23071

## References
  Tsai SC et al. Crystal structure of the macrocycle-forming thioesterase domain of the erythromycin polyketide synthase: versatility from a unique substrate channel. Proc Natl Acad Sci U S A 98:14808-13 (2001) PMID:11752428
